Organism: Escherichia coli (strain ATCC 8739 / DSM 1576 / NBRC 3972 / NCIMB 8545 / WDCM 00012 / Crooks)

Sub-pathway: (S)-tetrahydrodipicolinate from L-aspartate
Step 3 of 4: 4-hydroxy-tetrahydrodipicolinate synthase, gene dapA (EcolC_1198), UniProt B1IWI1, EC 4.3.3.7
  L-aspartate 4-semialdehyde + pyruvate = (2S,4S)-4-hydroxy-2,3,4,5-tetrahydrodipicolinate + H2O + H(+) [RHEA:34171]
  Location: Cytoplasm
  Function: Catalyzes the condensation of (S)-aspartate-beta-semialdehyde [(S)-ASA] and pyruvate to 4-hydroxy-tetrahydrodipicolinate (HTPA).
  Evidence for the pathway: by sequence model
Step 4 of 4: 4-hydroxy-tetrahydrodipicolinate reductase, gene dapB (EcolC_3624), UniProt B1IRE5, EC 1.17.1.8
  (S)-2,3,4,5-tetrahydrodipicolinate + NAD(+) + H2O = (2S,4S)-4-hydroxy-2,3,4,5-tetrahydrodipicolinate + NADH + H(+) [RHEA:35323]
  (S)-2,3,4,5-tetrahydrodipicolinate + NADP(+) + H2O = (2S,4S)-4-hydroxy-2,3,4,5-tetrahydrodipicolinate + NADPH + H(+) [RHEA:35331]
  Location: Cytoplasm
  Function: Catalyzes the conversion of 4-hydroxy-tetrahydrodipicolinate (HTPA) to tetrahydrodipicolinate.
  Evidence for the pathway: by sequence model

Sub-pathway: LL-2,6-diaminopimelate from (S)-tetrahydrodipicolinate (succinylase route)
Step 1 of 3: 2,3,4,5-tetrahydropyridine-2,6-dicarboxylate N-succinyltransferase, gene dapD (EcolC_3494), UniProt B1IQH5, EC 2.3.1.117
  (S)-2,3,4,5-tetrahydrodipicolinate + succinyl-CoA + H2O = (S)-2-succinylamino-6-oxoheptanedioate + CoA [RHEA:17325]
  Location: Cytoplasm
  Evidence for the pathway: by sequence model
Step 3 of 3: Succinyl-diaminopimelate desuccinylase, gene dapE (EcolC_1205), UniProt B1IWI8, EC 3.5.1.18
  N-succinyl-(2S,6S)-2,6-diaminopimelate + H2O = (2S,6S)-2,6-diaminopimelate + succinate [RHEA:22608]
  Cofactors: Zn(2+), Co(2+)
  Evidence for the pathway: by sequence model

Sub-pathway: DL-2,6-diaminopimelate from LL-2,6-diaminopimelate
Step 1 of 1: Diaminopimelate epimerase, gene dapF (EcolC_4198), UniProt B1IW95, EC 5.1.1.7
  (2S,6S)-2,6-diaminopimelate = meso-2,6-diaminopimelate [RHEA:15393]
  Location: Cytoplasm
  Function: Catalyzes the stereoinversion of LL-2,6-diaminopimelate (L,L-DAP) to meso-diaminopimelate (meso-DAP), a precursor of L-lysine and an essential component of the bacterial peptidoglycan.
  Evidence for the pathway: by sequence model

Pathway: L-lysine biosynthesis via DAP pathway (amino-acid biosynthesis) in Escherichia coli (strain ATCC 8739 / DSM 1576 / NBRC 3972 / NCIMB 8545 / WDCM 00012 / Crooks).
